Nicotine signaling
Parkinson's Disease Map. Organism: Homo sapiens.

Interactions:
1. ROS inhibits GDNF (PMID 25486621)
2. ROS inhibits BCL2 [mitochondrium] (PMID 25486621)
3. ROS activates cell death [astrocyte] (PMID 25486621)
4. ROS inhibits mitochondrial membrane potential [mitochondrium] (PMID 25486621)
5. BCL2 [mitochondrium] inhibits BAX [mitochondrium] (PMID 25486621)
6. CASP9 [astrocyte] => CASP9 [astrocyte] (requires BAX [mitochondrium]; PMID 25486621)
7. kynurenic acid inhibits CHRNA7 [astrocyte] (PMID 30151725)
8. CHRNA7 [astrocyte] activates GDNF (PMID 25486621)
9. CHRNA7 [astrocyte] activates Wnt/beta-catenin signaling [astrocyte] (PMID 28551099)
10. CHRNA7 [astrocyte] inhibits L-dopa induced dyskinesia [astrocyte] (PMID 23831952)
11. CHRNA7 [astrocyte] inhibits motor disorders [astrocyte] (PMID 27038656)
12. CHRNA7 [astrocyte] activates mitochondrial membrane potential [mitochondrium] (PMID 25486621)
13. GDNF [astrocyte] => GDNF (transport; requires CHRNA7 [astrocyte]; PMID 25486621)
14. CHRNA7 [astrocyte] inhibits cell death [astrocyte] (PMID 25486621)
15. CHRNA7 [astrocyte] inhibits astrocyte apoptosis [astrocyte] (PMID 25486621)
16. CHRNA7 [astrocyte] + CNR1 [astrocyte] => CHRNA7:CNR1 [astrocyte] (association; PMID 30151725)
17. CHRNA7 [astrocyte] inhibits astrocyte activation [astrocyte] (PMID 23311871, 20875851)
18. CHRNA7 [astrocyte] activates BCL2 [mitochondrium] (PMID 25486621)
19. Wnt/beta-catenin signaling [astrocyte] activates WNT1 [astrocyte] (PMID 28551099)
20. WNT1 [astrocyte] activates GSK3B {phosphorylated at S9} [astrocyte] (PMID 28551099)
21. GSK3B {phosphorylated at S9} [astrocyte] activates CTNNB1 [astrocyte] (PMID 28551099)
22. CTNNB1 [astrocyte] inhibits astrocyte activation [astrocyte] (PMID 25486621, 28551099)
23. CTNNB1 [astrocyte] inhibits neuron death [DA neuron] (PMID 25486621, 28551099)
24. CTNNB1 [astrocyte] inhibits activated microglia M1 [microglia] (PMID 25486621)
25. neuron death [DA neuron] inhibits motor activity [DA neuron] (PMID 25486621, 28551099)
26. activated microglia M1 [microglia] activates TNF mRNA [nucleus] (PMID 17581257)
27. activated microglia M1 [microglia] activates neuron death [DA neuron] (PMID 17581257)
28. TNF mRNA [nucleus] => TNF [microglia] (translation; PMID 17581257)
29. TNF [microglia] => TNF (transport; PMID 17581257)
30. L-dopa induced dyskinesia [astrocyte] activates CHRNA7 [astrocyte] (PMID 27038656)
31. CHRNA7:CNR1 [astrocyte] activates KMO [astrocyte] (PMID 30151725)
32. KMO [astrocyte] activates L-glutamate [astrocyte] (PMID 30151725)
33. L-glutamate [astrocyte] => L-glutamate (transport; PMID 30151725)
34. L-glutamate activates regulation of action potential firing rate [glutamatergic pyramidal neuron] (PMID 30151725)
35. regulation of action potential firing rate [glutamatergic pyramidal neuron] activates regulation of action potential firing rate [glutamatergic pyramidal neuron] (PMID 30151725)
36. rimonabant inhibits CNR1 [astrocyte] (PMID 30151725)
37. THC activates CNR1 [astrocyte] (PMID 30151725)
38. 6-OHDA [microglia] activates activated microglia M1 [microglia] (PMID 23239187)
39. Ro 61-8048 [astrocyte] inhibits KMO [astrocyte] (PMID 30151725)
40. 6-OHDA [astrocyte] activates astrocyte activation [astrocyte] (PMID 23239187)
41. DMXBA activates CHRNA7 [astrocyte] (PMID 23239187)
42. DMXBA activates CHRNA7 [DA neuron] (PMID 23239187)
43. DMXBA activates CHRNA7 [microglia] (PMID 23239187)
44. nicotine + CHRNA7 [DA neuron] => nicotine:CHRNA7 {active} [DA neuron] (association; catalysed by Ca2+ [DA neuron]; PMID 21507900)
45. CHRNA7 [DA neuron] activates JAK2 cascade [DA neuron] (PMID 20875851)
46. CHRNA7 [DA neuron] inhibits L-dopa induced dyskinesia [ER] (PMID 25172125)
47. CHRNA7 [DA neuron] activates Wnt/beta-catenin signaling [DA neuron] (PMID 28551099)
48. dopamine [DA neuron] => dopamine (transport; requires Wnt/beta-catenin signaling [DA neuron], CHRNA7 [DA neuron]; PMID 21711351, 28551099)
49. CHRNA7 [DA neuron] inhibits neuron death [DA neuron] (PMID 23239187)
50. nicotine:CHRNA7 {active} [DA neuron] activates Voltage-dependent calcium channel, T-type [DA neuron] (PMID 21507900)
51. Ca2+ => Ca2+ [DA neuron] (transport; catalysed by Voltage-dependent calcium channel, T-type [DA neuron]; PMID 21507900)
52. Ca2+ [DA neuron] activates CaMKII [DA neuron] (PMID 21507900)
53. CaMKII [DA neuron] activates PI3K cascade [DA neuron] (PMID 21507900)
54. PI3K cascade [DA neuron] activates AKT pathway [DA neuron] (PMID 20875851)
55. PI3K cascade [DA neuron] activates AKT pathway [DA neuron] (PMID 21507900)
56. AKT pathway [DA neuron] activates neuroprotection [DA neuron] (PMID 21507900)
57. AKT pathway [DA neuron] activates NFE2L2 [nucleus] (PMID 20875851)
58. NFE2L2 [nucleus] activates HMOX1 [ER] (PMID 23311871, 20875851)
59. HMOX1 [ER] inhibits neuron death [DA neuron] (PMID 20875851)
60. JAK2 cascade [DA neuron] activates PI3K cascade [DA neuron] (PMID 20875851)
61. dopamine activates DOPAC [astrocyte] (PMID 30798471)
62. DOPAC [astrocyte] activates homovanillic acid [astrocyte] (PMID 21711351)
63. CHRNA7 [microglia] inhibits activated microglia M1 [microglia] (PMID 23239187)
64. CHRNA7 [microglia] inhibits activated microglia M1 [microglia] (PMID 17581257)
65. AQW051 activates CHRNA7 [DA neuron] (PMID 25172125)
66. PNU-282987 activates CHRNA7 [DA neuron] (PMID 20875851)
67. L-dopa activates L-dopa induced dyskinesia [ER] (PMID 25172125)
68. L-dopa activates L-dopa induced dyskinesia [astrocyte] (PMID 27038656)
69. 6-OHDA [DA neuron] activates neuron death [DA neuron] (PMID 23239187)
70. DRD2 [cortical neuron] + CHRNA7 [cortical neuron] => CHRNA7:DRD2 [cortical neuron] (association; PMID 21858872)
71. CHRNA7:DRD2 [cortical neuron] inhibits postsynaptic response [cortical neuron] (PMID 21858872)
72. CHRNA7:DRD2 [cortical neuron] inhibits astrocyte-dopaminergic neuron signaling (PMID 21858872)
73. astrocyte-dopaminergic neuron signaling activates neuron-neuron synaptic transmission (PMID 21858872)
74. astrocyte-dopaminergic neuron signaling activates hyperemia (PMID 21858872)
75. Ca2+ => Ca2+ [DA neuron] (transport; catalysed by membrane depolarization [DA neuron]; PMID 21507900)
76. tetraethylammonium activates membrane depolarization [DA neuron] (PMID 21507900)
77. tetraethylammonium inhibits Voltage-gated potassium channel [DA neuron] (PMID 21507900)
78. Voltage-gated potassium channel [DA neuron] inhibits membrane depolarization [DA neuron] (PMID 21507900)
79. 4-aminopyridine inhibits Voltage-gated potassium channel [DA neuron] (PMID 21507900)
80. 4-aminopyridine activates membrane depolarization [DA neuron] (PMID 21507900)
81. GRM4 [DA neuron] inhibits neuron death in response to oxidative stress [DA neuron] (PMID 16822979)
82. neuron death in response to oxidative stress [DA neuron] inhibits TH [DA neuron] (PMID 16822979)
83. TH [DA neuron] activates dopamine [DA neuron] (PMID 16822979)
84. quinolinic acid [astrocyte] activates ROS [astrocyte] (PMID 25805706)
85. ROS [astrocyte] activates astrocyte apoptosis [astrocyte] (PMID 25486621)
86. ROS [astrocyte] activates GDNF [astrocyte] (PMID 25486621)
87. HRH4 [DA neuron] inhibits dopamine (PMID 30798471)
88. flunarizine inhibits Voltage-dependent calcium channel, T-type [DA neuron] (PMID 21507900)
89. L-kynurenine => L-kynurenine [astrocyte] (catalysed by large neutral amino acid transport [astrocyte]; PMID 27161376)
90. L-kynurenine [astrocyte] activates kynurenic acid [astrocyte] (PMID 21711351)
91. kynurenic acid [astrocyte] inhibits CHRNA7 [DA neuron] (PMID 21711351)
92. tryptophan activates L-kynurenine [astrocyte] (PMID 21711351)
93. nicotine activates CHRNA7 [astrocyte] (PMID 25486621, 28551099)
94. nicotine activates CHRNA7 [astrocyte] (PMID 25486621)
95. nicotine activates CHRNA7 [DA neuron] (PMID 28551099)
96. nicotine activates CHRNA7 [microglia] (PMID 17581257)

Genes: CHRNA7, DRD2, CNR1, HMOX1, NFE2L2, TH, GRM4, HRH4, GDNF, CTNNB1, GSK3B, WNT1, BCL2, BAX, CASP9, TNF, KMO

Small molecules and drugs: nicotine, dopamine, PNU-282987, DMXBA, 6-OHDA, DOPAC, homovanillic acid, kynurenic acid, L-kynurenine, tryptophan, L-dopa, AQW051, ROS, quinolinic acid, rimonabant, THC, Ro 61-8048, L-glutamate, tetraethylammonium, 4-aminopyridine, Ca2+, flunarizine

Outcomes and processes: JAK2 cascade, PI3K cascade, AKT pathway, neuron death, Wnt/beta-catenin signaling, activated microglia M1, large neutral amino acid transport, L-dopa induced dyskinesia, astrocyte activation, astrocyte apoptosis, motor disorders, mitochondrial membrane potential, cell death, motor activity, postsynaptic response, hyperemia, astrocyte-dopaminergic neuron signaling, neuron-neuron synaptic transmission, regulation of action potential firing rate, membrane depolarization, neuroprotection, neuron death in response to oxidative stress